MNXR187046: 3-demethoxyubiquinol 3-hydroxylase

Reaction: a 3-demethyubiquinol (MNXM17195) + Acceptor (MNXM8975) + H2O (WATER) = a reduced two electron carrier (MNXM36) + a 6-methoxy-3-methyl-2-all-trans-polyprenyl-1,4-benzoquinol (MNXM729288) + O2 (MNXM735438)
Not balanced or not checked.
Compounds:
- a 3-demethyubiquinol (MNXM17195; metacycM:Demethylated-Ubiquinols), C13H17O4*, charge 0, SMILES [*]C/C(C)=C/CC1=C(C)C(O)=C(O)C(OC)=C1O
- Acceptor (MNXM8975; keggC:C00028)
- H2O (WATER; mnx:WATER), H2O, charge 0, SMILES [H]O[H]
- a reduced two electron carrier (MNXM36; metacycM:Donor-H2), H4*, charge 0, SMILES [H][*]([H])([H])[H]
- a 6-methoxy-3-methyl-2-all-trans-polyprenyl-1,4-benzoquinol (MNXM729288; metacycM:6Methoxy5Methyl2Polyprenyl14Benzoquinol), C13H17O3*, charge 0, SMILES [*]C/C(C)=C/CC1=C(O)C(OC)=CC(O)=C1C
- O2 (MNXM735438; chebi:15379), O2, charge 0, SMILES O=O
EC numbers: 1.14.99.60 (3-demethoxyubiquinol 3-hydroxylase)

The same reaction in each source database:
- MetaCyc RXN-18458: a 6-methoxy-3-methyl-2-all-trans-polyprenyl-1,4-benzoquinol + dioxygen + a reduced two electron carrier => a 3-demethyubiquinol + H2O + an oxidized electron carrier
- ModelSEED rxn46746: O2 + 6Methoxy5Methyl2Polyprenyl14Benzoquinol + Donor-H2 = H2O + Acceptor + Demethylated-Ubiquinols
